Acetylcarnitine
Macaca fascicularis, Comparative Toxicogenomics Database, MeSH D000108

Effects on cell and tissue processes:
- [Moxifloxacin inhibits the reaction [[Sodium Lactate co-treated with Pyruvates] results in increased gluconeogenesis]] which results in increased abundance of Acetylcarnitine, in Hepatocytes, Cells, Cultured (PMID 32004540)
